Hemodialysis biocompatibility mathematical models to predict the inflammatory biomarkers released in dialysis patients based on hemodialysis membrane characteristics and clinical practices
Hemodialysis biocompatibility mathematical models to predict the inflammatory biomarkers released in dialysis patients based on hemodialysis membrane characteristics and clinical practices. Amira Abdelrasoul, et al. Sci Rep. 2021;11:23080. PMC8630185, F1

A schematic overview of key reactions occurring in blood and incited by the biomaterial surface. Protein adsorption is often accompanied by cell rupture, which initiates the complement system's intrinsic and extrinsic coagulation pathways. Coagulation pathway activation causes the production of a fibrin network. The figure includes complement activation and the appearance of complement proteins on the biomaterial interface. These represent the classical pathway as well as alternative pathway involving convertases that have been shown to participate in complement activation following response to the biomaterial. The scheme of eicosanoids biosynthesis pathways from arachidonic acid XII, XIIa, XI, Xia, IX, IXa, X and Xa: coagulation factors: vWF, von Willebrand factor, IL: interleukin, INF: interferon, IgG: immunoglobulin G, LOX: lipoxygenase, COX: cyclooxygenase.

Automatic matches of the figure's words to Homo sapiens gene names (unchecked): VWF, LOX, C1R, C1S, C2
